Relations of Homo sapiens PMM2 in HumanCyc, through Pathway Commons
These relations were computed from reaction records, so a cited paper may support only one of the underlying steps.

PMM2 catalyses a step that follows the step catalysed by HKDC1; MAN2B1.